Organism: Homo sapiens
Source: CORUM
Cell line: HEK293 cells; Caco-2 cells; JEG-3 cells; HeLa cells
Purification: two hybrid; coimmunoprecipitation; fluorescence microscopy
Reference: PMID 16184169

Subunits (3):
- ARHGAP10 (Rho GTPase activating protein 10): Rho GTPase-activating protein 10
- CTNNA1 (catenin alpha 1): Catenin alpha-1
- CTNNB1 (catenin beta 1): Catenin beta-1

Complex: Cell-cell junction complex (ARHGAP10, CTNNA1, CTNNB1)
ARHGAP10 is a partner of alpha-catenin, a GAP for RhoA and Cdc42, playing a critical role in alpha-catenin recruitment to the adherens junctions and in L. monocytogenes entry. ARHGAP10 could coordinate actin dynamics at cell-cell contacts and orchestrate the formation of specific protein complexes that are required for junction formation and L. monocytogenes uptake. Alpha-catenin binds to the C terminus of ARHGAP10. The beta-catenin always co-immunoprecipitated with alpha-catenin.
Functions: cell-cell junction; cell-cell junction assembly
